MNXR148749: UDP-alpha-D-galactose:1,2-diacyl-3-beta-D-galactosyl-sn-glycerol 6-alpha-D-galactosyltransferase

Reaction: UDP + a 1,2-diacyl-3-O-[alpha-D-galactosyl-(1->6)-beta-D-galactosyl]-sn-glycerol + H(+) = UDP-alpha-D-galactose + 1,2-Diacyl-3-beta-D-galactosyl-sn-glycerol
Mass and charge balanced.
Compounds:
- UDP (MNXM1102128; chebi:58223), C9H11N2O12P2, charge -3, SMILES O=C1C=CN([C@@H]2O[C@H](COP(=O)([O-])OP(=O)([O-])[O-])[C@@H](O)[C@H]2O)C(=O)N1
- a 1,2-diacyl-3-O-[alpha-D-galactosyl-(1->6)-beta-D-galactosyl]-sn-glycerol (MNXM1888; chebi:28396), C17H26O15*2, charge 0, SMILES [*]C(=O)OC[C@H](CO[C@@H]1O[C@H](CO[C@H]2O[C@H](CO)[C@H](O)[C@H](O)[C@H]2O)[C@H](O)[C@H](O)[C@H]1O)OC([*])=O
- H(+) (MNXM1; mnx:PROTON), H, charge 1, SMILES [H+]
- UDP-alpha-D-galactose (MNXM1104754; chebi:66914), C15H22N2O17P2, charge -2, SMILES O=C1C=CN([C@@H]2O[C@H](COP(=O)([O-])OP(=O)([O-])O[C@H]3O[C@H](CO)[C@H](O)[C@H](O)[C@H]3O)[C@@H](O)[C@H]2O)C(=O)N1
- 1,2-Diacyl-3-beta-D-galactosyl-sn-glycerol (MNXM741360; keggC:C03692), C11H16O10*2, charge 0, SMILES [*]C(=O)OC[C@H](CO[C@@H]1O[C@H](CO)[C@H](O)[C@H](O)[C@H]1O)OC([*])=O
EC numbers: 2.4.1.241 (digalactosyldiacylglycerol synthase)

The same reaction in each source database:
- KEGG R04469 (UDP-alpha-D-galactose:1,2-diacyl-3-beta-D-galactosyl-sn-glycerol 6-alpha-D-galactosyltransferase): 1,2-Diacyl-3-beta-D-galactosyl-sn-glycerol + UDP-alpha-D-galactose <=> Digalactosyl-diacylglycerol + UDP
